Ppp1r9a (protein phosphatase 1, regulatory subunit 9A)
Rattus norvegicus, PhosphoSitePlus regulatory sites

Protein type: Adaptor/scaffold; Protein phosphatase, regulatory subunit
UniProt: O35867

Modified sites with a known effect (1):
- S461 phosphorylation: ANRKIKFsCAPIKVF | domain PDZ_5 | function: molecular association, regulation; receptor internalization, inhibited | protein binding: p70S6K (induced); PPP1CA (induced); PPP1CA (disrupted) | note: interferes with LTD induction | PMID 12052877; 29383693
